# Tetraacyldisaccharide 4'-kinase (gene LPXK, UniProt A6LIV7, HMDBP13715); also called Lipid A 4'-kinase

Organism: Parabacteroides distasonis ATCC 8503
EC: 2.7.1.130
Specific function: Transfers the gamma-phosphate of ATP to the 4'-position of a tetraacyldisaccharide 1-phosphate intermediate (termed DS-1-P) to form tetraacyldisaccharide 1,4'-bis-phosphate (lipid IVA).
Domains: LpxK (PF02606)

## Pathways
lipid IV(A) biosynthesis; Lipopolysaccharide biosynthesis (map00540)

## Associated metabolites
Lipid IVA

## Gene Ontology
Biological process: lipid A biosynthetic process
Molecular function: ATP binding; tetraacyldisaccharide 4'-kinase activity

## References
PMID 17579514